Phosphatidylinositol metabolism in Oryctolagus cuniculus (Rabbit)

Class: Phospholipid metabolism

Member: Inositol hexakisphosphate kinase 2, gene IP6K2, UniProt Q95221, EC 2.7.4.-
  1D-myo-inositol hexakisphosphate + ATP = 5-diphospho-1D-myo-inositol 1,2,3,4,6-pentakisphosphate + ADP [RHEA:12793] PMID:10567691
  Location: Nucleus
  Function: Converts inositol hexakisphosphate (InsP6) to diphosphoinositol pentakisphosphate (InsP7/PP-InsP5).
  Evidence for the pathway: experimental (PMID:10567691)
